MNXR130458: glucuronosyltransferase

Reaction: UDP (MNXM1102128) + 6alpha-Hydroxyprogesterone glucuronide (MNXM166650) = UDP-alpha-D-glucuronate (MNXM1104890) + 6alpha-Hydroxyprogesterone (MNXM166649)
Not balanced or not checked.
Compounds:
- UDP (MNXM1102128; chebi:58223), C9H11N2O12P2, charge -3, SMILES O=C1C=CN([C@@H]2O[C@H](COP(=O)([O-])OP(=O)([O-])[O-])[C@@H](O)[C@H]2O)C(=O)N1
- 6alpha-Hydroxyprogesterone glucuronide (MNXM166650; sabiorkM:26468)
- UDP-alpha-D-glucuronate (MNXM1104890; chebi:58052), C15H19N2O18P2, charge -3, SMILES O=C1C=CN([C@@H]2O[C@H](COP(=O)([O-])OP(=O)([O-])O[C@H]3O[C@H](C(=O)[O-])[C@@H](O)[C@H](O)[C@H]3O)[C@@H](O)[C@H]2O)C(=O)N1
- 6alpha-Hydroxyprogesterone (MNXM166649; sabiorkM:26469), C21H30O3, charge 0, SMILES CC(=O)[C@H]1CC[C@H]2[C@@H]3C[C@H](O)C4=CC(=O)CC[C@]4(C)[C@H]3CC[C@]12C
EC numbers: 2.4.1.17 (glucuronosyltransferase)

The same reaction in each source database:
- SABIO-RK 11378: UDPglucuronate + 6alpha-Hydroxyprogesterone = UDP + 6alpha-Hydroxyprogesterone glucuronide
